chondroitin B lyase
KEGG ortholog K19053
Symbol: cslB
EC: 4.2.2.19

## Functional classification
- KEGG Orthology (KO) > Not Included in Pathway or Brite > Unclassified: metabolism > Enzymes with EC numbers
- Enzymes > 4. Lyases > 4.2  Carbon-oxygen lyases > 4.2.2  Acting on polysaccharides > 4.2.2.19  chondroitin B lyase

## Cross-references
- GO: 0033999
- CAZy: PL6

## References
- Tkalec AL et al. Isolation and expression in Escherichia coli of cslA and cslB, genes coding for the chondroitin sulfate-degrading enzymes chondroitinase AC and chondroitinase B, respectively, from Flavobacterium heparinum. Appl Environ Microbiol 66:29-35 (2000) doi:10.1128/AEM.66.1.29-35.2000
